A drug

Properties:
* Formula: C8H7O4. Na
* Exact mass: 190.0242
* Mol weight: 190.13

Efficacy:
* Pharmaceutic aid (antimicrobial preservative)

Name of this drug: Sodium dehydroacetate (NF)
KEGG drug D05856

Classification:
* Risk category of Japanese OTC drugs > Third-class OTC drugs > Inorganic and organic chemicals > Sodium dehydroacetate

Cross-references:
* CAS: 4418-26-2
* PubChem: 47207517
* NIKKAJI: J342.363H J352.907J J911C
